A KEGG ortholog group

Name of this ortholog: E3 ubiquitin-protein ligase RNF26
KEGG ortholog K15693
Symbol: RNF26
EC: 2.3.2.27

Genes in model organisms
* Homo sapiens (human): RNF26
* Mus musculus (house mouse): Rnf26
* Drosophila melanogaster (fruit fly): CG2617
* Rattus norvegicus (rat): Rnf26
